OptFlux repository model iCM925: Glycine, serine and threonine metabolism /// Lysine biosynthesis /// Cysteine and methionine metabolism
Organism: an organism that the file does not name
1 reaction and 2 genes.

1. Aspartate kinase, EC 2.7.2.4
   asp-L + atp -> 4pasp + adp  (cytoplasm)
   Genes: Cbei_1211 or Cbei_4207

Genes: Cbei_1211, Cbei_4207